Pathway figure: Model of TM-mediated leukocyte adhesion via binding to Ley
Paper: Monocytic thrombomodulin promotes cell adhesion through interacting with its ligand, Lewisy. Wei-Ling Lin, et al. Immunol Cell Biol. 2017 Apr;95(4):372-379. PMC5415637, F6
Text mining of the figure suggests these Homo sapiens genes: MAPK13, ICAM1, MAPK14, MAPK11, MAPK12

Caption: Model of TM-mediated leukocyte adhesion via binding to Ley. Our results support a model in which TM interacts with Ley-conjugated adhesion molecules to initiate p38 MAPK signaling pathway within monocytes as they roll over the endothelial surface. This signal consequently activates β2 integrins, which are able to bind ICAM-1, leading to firm adhesion.
